Coq9 (MGI:MGI:1915164)
GO-CAM causal activity model. Organism: Mus musculus.

Annotated activities:
- Coq9 acts causally upstream of or within mitochondrial electron transport, NADH to ubiquinone (occurs in cerebellum) [mutant phenotype: PMID 23255162]
- Coq9 acts causally upstream of or within ubiquinone biosynthetic process (occurs in muscle tissue) [mutant phenotype: PMID 23255162]
- Coq9 acts causally upstream of or within ubiquinone biosynthetic process (occurs in metanephros) [mutant phenotype: PMID 23255162]
- Coq9 acts causally upstream of or within ubiquinone biosynthetic process (occurs in heart) [mutant phenotype: PMID 23255162]
- Coq9 acts causally upstream of or within ubiquinone biosynthetic process (occurs in cerebellum) [mutant phenotype: PMID 23255162]
- Coq9 acts causally upstream of or within ubiquinone biosynthetic process (occurs in liver) [mutant phenotype: PMID 23255162]
- Coq9 acts causally upstream of or within ubiquinone biosynthetic process (occurs in telencephalon) [mutant phenotype: PMID 23255162]
- Coq9 acts causally upstream of or within mitochondrial electron transport, NADH to ubiquinone (occurs in telencephalon) [mutant phenotype: PMID 23255162]
Other statements:
- Coq9 (located in mitochondrion (part of brain)) [high throughput direct assay: PMID 14651853]
- Coq9 (located in mitochondrion (part of heart)) [high throughput direct assay: PMID 14651853]
- Coq9 (located in mitochondrion (part of liver)) [high throughput direct assay: PMID 14651853]
- Coq9 (located in mitochondrion (part of metanephros)) [high throughput direct assay: PMID 14651853]
- Coq9 (located in mitochondrion) [high throughput direct assay: PMID 18614015]